Reaction: NADH + H+ + Glutathione amide disulfide <-> NAD+ + 2 Glutathione amide (SABIO-RK)

Chromatium gracile: glutathione amide reductase (EC 1.8.1.16), garB (D0VWY5). Source: Characterization of glutathione amide reductase from Chromatium gracile. Identification of a novel thiol peroxidase (Prx/Grx) fueled by glutathione amide redox cycling (PMID 11399772).
  - H+ + NADH + Glutathione amide disulfide => Glutathione amide + NAD+; cofactor FAD; rate law Michaelis-Menten; recombinant; pH 7.1, 25 °C; kcat 249.7 ± 1.333 s^-1, kcat/Km(Glutathione amide disulfide) 2.57e+06 M^-1 s^-1, Km(Glutathione amide disulfide) 9.7e-05 ± 5e-06 M, concentration(NADH) 0.0001 M
  - Glutathione amide disulfide + H+ + NADH => NAD+ + Glutathione amide; cofactor FAD; rate law Michaelis-Menten; recombinant; pH 7.1, 25 °C; kcat/Km(NADH) 1.42e+07 M^-1 s^-1, kcat 186.8 ± 1.5 s^-1, concentration(Glutathione amide disulfide) 0.0005 M, Km(NADH) 1.32e-05 ± 1.8e-06 M